MNXR206249: reaction in the MetaNetX namespace

Reaction: 1-Nonadecanoylglycerophosphocholine, Sn1-Lpc (19:0) (MNXM1560706) [side 1] + H(+) (MNXM1) [side 2] + ADP (MNXM40333) [side 2] + phosphate (MNXM9) [side 2] = 1-Nonadecanoylglycerophosphocholine, Sn1-Lpc (19:0) (MNXM1560706) [side 2] + ATP (MNXM3) [side 2] + H2O (WATER) [side 2]
Mass and charge balanced. Transport between compartments.

The same reaction in each source database:
- VMH PCHOLN19_HSABCt: Water [cytosol] + ATP [cytosol] + 1-Nonadecanoylglycerophosphocholine, Sn1-Lpc (19:0) [cytosol] => h [cytosol] + ADP [cytosol] + hydrogenphosphate [cytosol] + 1-Nonadecanoylglycerophosphocholine, Sn1-Lpc (19:0) [extracellular]
